Nuggc (MGI:MGI:2685446)
Organism: Mus musculus
Type: Gene Ontology causal activity model

Annotated activities:
- Nuggc acts causally upstream of or within somatic hypermutation of immunoglobulin genes [PMID 22833677]
- Nuggc acts causally upstream of or within DNA damage response [PMID 22833677]
Other statements:
- Nuggc (located in nucleus (part of B cell)) [PMID 22833677]